Neuraminidase (gene NA, UniProt Q809V2, HMDBP14257)

Organism: Influenza A virus (A/chicken/Hong Kong/FY150/2001(H5N1))
EC: 3.2.1.18
Specific function: Catalyzes the removal of terminal sialic acid residues from viral and cellular glycoconjugates. Cleaves off the terminal sialic acids on the glycosylated HA during virus budding to facilitate virus release. Additionally helps virus spread through the circulation by further removing sialic acids from the cell surface. These cleavages prevent self-aggregation and ensure the efficient spread of the progeny virus from cell to cell. Otherwise, infection would be limited to one round of replication. Described as a receptor-destroying enzyme because it cleaves a terminal sialic acid from the cellular receptors. May facilitate viral invasion of the upper airways by cleaving the sialic acid moieties on the mucin of the airway epithelial cells. Likely to plays a role in the budding process through its association with lipid rafts during intracellular transport. May additionally display a raft-association independent effect on budding. Plays a role in the determination of host range restriction on replication and virulence. Sialidase activity in late endosome/lysosome traffic seems to enhance virus replication.
Domains: Neur (PF00064)

Gene Ontology
Biological process: carbohydrate metabolic process; viral budding from plasma membrane
Cellular component: integral to membrane; host cell plasma membrane; virion membrane
Molecular function: metal ion binding; exo-alpha-(2->3)-sialidase activity; exo-alpha-(2->6)-sialidase activity; exo-alpha-(2->8)-sialidase activity

References
PMID 12077307